MNXR163901: heme oxygenase (biliverdin-IX-beta and delta-forming)

Reaction: biliverdin IXbeta + Fe(2+) + CO + 3 Acceptor + 3 H2O = heme b + 3 a reduced two electron carrier + 3 O2
Not balanced or not checked.
Compounds:
- biliverdin IXbeta (MNXM1100685; chebi:136509), C33H32N4O6, charge -2, SMILES C=CC1=C(/C=C2\NC(=O)C(C=C)=C2C)NC(/C=C2\N=C(/C=C3\NC(=O)C(C)=C3CCC(=O)[O-])C(CCC(=O)[O-])=C2C)=C1C
- Fe(2+) (MNXM1370983; chebi:29033), Fe, charge 2, SMILES [Fe+2]
- CO (MNXM726637; chebi:17245), CO, charge 0, SMILES [C-]#[O+]
- Acceptor (MNXM8975; keggC:C00028)
- H2O (WATER; mnx:WATER), H2O, charge 0, SMILES [H]O[H]
- heme b (MNXM249; chebi:60344), C34H30FeN4O4, charge -2, SMILES C=CC1=C(C)C2=CC3=C(C=C)C(C)=C4C=C5C(C)=C(CCC(=O)[O-])C6=[N+]5[Fe-2]5(N7C(=CC1=[N+]25)C(C)=C(CCC(=O)[O-])C7=C6)N43
- a reduced two electron carrier (MNXM36; metacycM:Donor-H2), H4*, charge 0, SMILES [H][*]([H])([H])[H]
- O2 (MNXM735438; chebi:15379), O2, charge 0, SMILES O=O
EC numbers: 1.14.99.58 (heme oxygenase (biliverdin-IX-beta and delta-forming))

The same reaction in each source database:
- MetaCyc RXN-18338: protoheme + 3 dioxygen + 3 a reduced two electron carrier + 2 H+ => biliverdin-IX beta + Fe2+ + carbon monoxide + 3 an oxidized electron carrier + 3 H2O
